# UDP-N-acetylhexosamine pyrophosphorylase-like protein 1 (gene UAP1L1, UniProt Q3KQV9, HMDBP11988)

Organism: Homo sapiens
EC: 2.7.7.-

## Reactions
reaction R00416 (experimental data)

## Pathways
Amino sugar and nucleotide sugar metabolism (map00520)

## Associated metabolites
Uridine triphosphate; N-Acetyl-glucosamine 1-phosphate; Pyrophosphate; Uridine diphosphate-N-acetylglucosamine

## Gene Ontology
Molecular function: nucleotidyltransferase activity